Organism: Homo sapiens

Receptors in cell-cell communication lists:
- TAS1R2 (Taste receptor type 1 member 2): listed by MetaLinksDB; metabolite binding; score 959
- TAS1R3 (Taste receptor type 1 member 3): listed by MetaLinksDB; metabolite binding; score 961

Ligand: Sucrose